EF hand proteins
Mus musculus, MitoCarta3.0 (Rath et al. 2021, PMID:33174596)

Parent terms: is a Calcium homeostasis

Members (11):
- Efhd1 (EF hand domain containing 1): (inner membrane)
- Micu1 (mitochondrial calcium uptake 1): (inner membrane)
- Micu2 (mitochondrial calcium uptake 2): (inner membrane)
- Micu3 (mitochondrial calcium uptake family, member 3): (inner membrane)
- Rhot1 (ras homolog family member T1): (outer membrane)
- Rhot2 (ras homolog family member T2): (outer membrane)
- Slc25a12 (solute carrier family 25 (mitochondrial carrier, Aralar), member 12): (inner membrane)
- Slc25a13 (solute carrier family 25 (mitochondrial carrier, adenine nucleotide translocator), member 13): (inner membrane)
- Slc25a23 (solute carrier family 25 (mitochondrial carrier; phosphate carrier), member 23): (inner membrane)
- Slc25a24 (solute carrier family 25 (mitochondrial carrier, phosphate carrier), member 24): (inner membrane)
- Slc25a25 (solute carrier family 25 (mitochondrial carrier, phosphate carrier), member 25): (inner membrane)
